SLC35F2 (solute carrier family 35, member F2)
Signalling relations curated in SPIKE. Organism: Homo sapiens.

Upstream: MYC activates (+) SLC35F2 by transcription regulation. MYC putative target genes [Zeller 2006, PMID 17093053]